ECHS1 deficiency
KEGG variant 1892v1, Homo sapiens
Type: Loss of function
Gene: ECHS1  enoyl-CoA hydratase, mitochondrial

Variations
* mutations; OmimVar: 602292

Networks
* beta-Oxidation in mitochondria (nt06020)

Diseases
* Disorders of mitochondrial fatty-acid oxidation (H00525)

References
* Peters H et al. ECHS1 mutations in Leigh disease: a new inborn error of metabolism affecting valine metabolism. Brain 137:2903-8 (2014) PMID:25125611
